# UDP-glucose:(indol-3-yl)acetate beta-D-glucosyltransferase
KEGG ortholog K13692
Symbol: IAGLU
EC: 2.4.1.121

Functional classification:
* KEGG Orthology (KO) > Brite Hierarchies > Protein families: metabolism > Glycosyltransferases
* Enzymes > 2. Transferases > 2.4  Glycosyltransferases > 2.4.1  Hexosyltransferases > 2.4.1.121  indole-3-acetate beta-glucosyltransferase
* Glycosyltransferases > Others > Hydrophobic molecule

Genes in model organisms:
* Arabidopsis thaliana (thale cress): UGT75B2, UGT75B1, UGT84B2, UGT84B1, IAGLU
* Oryza sativa japonica (Japanese rice): 4333790

Cross-references:
* GO: 0047215
* CAZy: GT1

References:
* Jackson RG et al. Identification and biochemical characterization of an Arabidopsis indole-3-acetic acid glucosyltransferase. J Biol Chem 276:4350-6 (2001) doi:10.1074/jbc.M006185200
* Szerszen JB et al. iaglu, a gene from Zea mays involved in conjugation of growth hormone indole-3-acetic acid. Science 265:1699-701 (1994) PMID:8085154
